Target: MAT2B
Organism: Homo sapiens
Identifier: Q9NZL9
Protein name: Methionine adenosyltransferase 2 subunit beta

Regulation collected from pathway and interaction resources:
FOXP3 (Forkhead box protein P3) regulates transcription of MAT2B [HTRIdb; PMID 20554955]
SP1 (Transcription factor Sp1) induces transcription of MAT2B [RegNetwork, TRED, TRRUST, DoRothEA confidence A; PMID 11337507]
hsa-miR-21* targets the mRNA of MAT2B [miRTarBase; PMID 24098708]
Binding partners, no direction known: KPNA3 [HuRI, IntAct; PMID 25416956, 32296183]; MAT2A [BioGRID, HINT, HPRD, IntAct; PMID 12671891, 25075345, 27548429, 33961781, 25416956]

Intercellular roles and location: intracellular